Data on one enzyme class from the literature (BRENDA) (part 3 of 3)

Organic Solvent Stability:
- hexafluorobenzene improved conversion of up to 99% in 50-90% , v/v; Methylovorus sp. MP688 [Pickl 2017]
- the enzyme activity decreases at elevated concentrations of water-miscible polar solvents, while the presence of (halogenated) hydrocarbons is tolerated up to 90% (v/v); Methylovorus sp. MP688 [Pickl 2017]

Enzyme: EC 1.1.3.47: 5-(hydroxymethyl)furfural oxidase.
Names used:
- 5-hydroxymethylfurfural oxidase; Methylovorus sp. MP688 [Dijkman 2014b, Dijkman 2015]
- AAO; Pleurotus ostreatus, Pleurotus eryngii [Feldman 2015, Ferreira 2015]
- AOX1 (cf. EC 1.1.3.13); Komagataella phaffii [Cajnko 2020]
- GaoB; Fusarium oxysporum f. sp. lycopersici [Cleveland 2021]
- Glox2; Trametes cinnabarina [Daou 2019]
- Glox3; Trametes cinnabarina [Daou 2019]
- GLRG_02805; Colletotrichum graminicola [Mathieu 2020]
- HFMO; Methylovorus sp. MP688 [Dijkman 2014a]
- HMF oxidase; Methylovorus sp. MP688 [Dijkman 2014b]
- HMF/furfural oxidoreductase; Cupriavidus basilensis [Koopman 2010]
- HmfH; Cupriavidus basilensis [Koopman 2010]
- HMFO; Methylovorus sp. MP688, Pseudomonas nitroreducens, Pseudomonas sp. 11/12A [Dijkman 2014b, Dijkman 2015, Gandomkar 2019, Vinambres 2020, Yuan 2018, Hsu 2020]
- MPQ_0130; Methylovorus sp. MP688 [Martin 2018]

References:
[Dijkman 2014a] Dijkman, W.; Groothuis, D.; Fraaije, M. Enzyme-catalyzed oxidation of 5-hydroxymethylfurfural to furan-2,5-dicarboxylic acid (2014), Angew. Chem. Int. Ed. Engl., 53, 6515-6518.
[Dijkman 2014b] Dijkman, W.; Fraaije, M. Discovery and characterization of a 5-hydroxymethylfurfural oxidase from Methylovorus sp. strain MP688 (2014), Appl. Environ. Microbiol., 80, 1082-1090.
[Koopman 2010] Koopman, F.; Wierckx, N.; De Winde, J.; Ruijssenaars, H. Identification and characterization of the furfural and 5-(hydroxymethyl)furfural degradation pathways of Cupriavidus basilensis HMF14 (2010), Proc. Natl. Acad. Sci. USA, 107, 4919-4924.
[Dijkman 2015] Dijkman, W.; Binda, C.; Fraaije, M.; Mattevi, A. Structure-based enzyme tailoring of 5-hydroxymethylfurfural oxidase (2015), ACS Catal., 5, 1833-1839.
[Feldman 2015] Feldman, D.; Kowbel, D.J.; Glass, N.L.; Yarden, O.; Hadar, Y. Detoxification of 5-hydroxymethylfurfural by the Pleurotus ostreatus lignolytic enzymes aryl alcohol oxidase and dehydrogenase (2015), Biotechnol. Biofuels, 8, 63 .
[Ferreira 2015] Ferreira, P.; Hernandez-Ortega, A.; Lucas, F.; Carro, J.; Herguedas, B.; Borrelli, K.W.; Guallar, V.; Martinez, A.T.; Medina, M. Aromatic stacking interactions govern catalysis in aryl-alcohol oxidase (2015), FEBS J., 282, 3091-3106 .
[Mathieu 2020] Mathieu, Y.; Offen, W.; Forget, S.; Ciano, L.; Viborg, A.; Blagova, E.; Henrissat, B.; Walton, P.; Davies, G.; Brumer, H. Discovery of a fungal copper radical oxidase with high catalytic efficiency toward 5-hydroxymethylfurfural and benzyl alcohols for bioprocessing (2020), ACS Catal., 10, 3042-3058 .
[Gandomkar 2019] Gandomkar, S.; Jost, E.; Loidolt, D.; Swoboda, A.; Pickl, M.; Elaily, W.; Daniel, B.; Fraaije, M.; Macheroux, P.; Kroutil, W. Biocatalytic enantioselective oxidation of sec-allylic alcohols with flavin-dependent oxidases (2019), Adv. Synth. Catal., 361, 5264-5271 .
[Vinambres 2020] Vinambres, M.; Espada, M.; Martinez, A.T.; Serrano, A. Screening and evaluation of new hydroxymethylfurfural oxidases for furandicarboxylic acid production (2020), Appl. Environ. Microbiol., 86, e00842 .
[Yuan 2018] Yuan, H.; Li, J.; Shin, H.D.; Du, G.; Chen, J.; Shi, Z.; Liu, L. Improved production of 2,5-furandicarboxylic acid by overexpression of 5-hydroxymethylfurfural oxidase and 5-hydroxymethylfurfural/furfural oxidoreductase in Raoultella ornithinolytica BF60 (2018), Biores. Technol., 247, 1184-1188 .
[Martin 2018] Martin, C.; Ovalle Maqueo, A.; Wijma, H.; Fraaije, M. Creating a more robust 5-hydroxymethylfurfural oxidase by combining computational predictions with a novel effective library design (2018), Biotechnol. Biofuels, 11, 56 .
[Cajnko 2020] Cajnko, M.; Novak, U.; Grilc, M.; Likozar, B. Enzymatic conversion reactions of 5-hydroxymethylfurfural (HMF) to bio-based 2,5-diformylfuran (DFF) and 2,5-furandicarboxylic acid (FDCA) with air Mechanisms, pathways and synthesis selectivity (2020), Biotechnol. Biofuels, 13, 66 .
[Cleveland 2021] Cleveland, M.; Lafond, M.; Xia, F.; Chung, R.; Mulyk, P.; Hein, J.; Brumer, H. Two Fusarium copper radical oxidases with high activity on aryl alcohols (2021), Biotechnol. Biofuels, 14, 138 .
[Daou 2019] Daou, M.; Yassine, B.; Wikee, S.; Record, E.; Duprat, F.; Bertrand, E.; Faulds, C. Pycnoporus cinnabarinus glyoxal oxidases display differential catalytic efficiencies on 5-hydroxymethylfurfural and its oxidized derivatives (2019), Fungal Biol. Biotechnol., 6, 004 .
[Hsu 2020] Hsu, C.T.; Kuo, Y.C.; Liu, Y.C.; Tsai, S.L. Green conversion of 5-hydroxymethylfurfural to furan-2,5-dicarboxylic acid by heterogeneous expression of 5-hydroxymethylfurfural oxidase in Pseudomonas putida S12 (2020), Microb. Biotechnol., 13, 1094-1102 .
[Pickl 2017] Pickl, M.; Jost, E.; Glueck, S.; Faber, K. Improved biooxidation of Benzyl alcohols catalyzed by the flavoprotein (5-hydroxymethyl)furfural oxidase in organic solvents (2017), Tetrahedron, 73, 5408-5410 .